A KEGG ortholog group

## Functional classification
* KEGG Orthology (KO) > Brite Hierarchies > Protein families: genetic information processing > Transcription machinery
* Transcription machinery > Eukaryotic type > RNA polymerase I system > Other transcription-related factors > Transcription initiation factors

This ortholog is RNA polymerase I-specific transcription initiation factor RRN6.
KEGG ortholog K15218
Symbol: RRN6

## Genes in model organisms
* Saccharomyces cerevisiae (budding yeast): RRN6
* Schizosaccharomyces pombe (fission yeast): rrn6

## References
* Lalo D et al. RRN11 encodes the third subunit of the complex containing Rrn6p and Rrn7p that is essential for the initiation of rDNA transcription by yeast RNA polymerase I. J Biol Chem 271:21062-7 (1996) PMID:8702872
* Lin CW et al. A novel 66-kilodalton protein complexes with Rrn6, Rrn7, and TATA-binding protein to promote polymerase I transcription initiation in Saccharomyces cerevisiae. Mol Cell Biol 16:6436-43 (1996) PMID:8887672
